A drug

## Properties
  Formula: C4H6N4O3
  Exact mass: 158.0440
  Mol weight: 158.12

## Efficacy
  Anti-inflammatory, Vulnerary (topical)

This drug is Allantoin (JAN/USP).
KEGG drug D00121

## Classification
  Classification of Japanese OTC drugs > Agents for  urogenital organs and anus > 30 Hemorrhoid drugs for external use
  Classification of Japanese OTC drugs > Agents for integumentary system > 55 Chilblain and chap remedies
  Classification of Japanese OTC drugs > Agents for integumentary system > 57 Analgesic, antipruritic, astringent, and anti-inflammatory remedies (incl. gel patches)
  Classification of Japanese OTC drugs > Agents for ophthalmologic use > 62 General eye drops
  Risk category of Japanese OTC drugs > Third-class OTC drugs > Inorganic and organic chemicals > Allantoin

## Comment
  Same as: C01551

## Cross-references
  CAS: 97-59-6
  PubChem: 7847189
  ChEBI: 15676
  LigandBox: D00121
  J-GLOBAL: J3.978K
